Pathway figure: Schematic representation of the locations in and outside of the cell where sphingolipids are metabolized and trafficked
Paper: Sphingolipid and Glycosphingolipid Metabolic Pathways in the Era of Sphingolipidomics. Alfred H. Merrill. Chem Rev. 2011 Oct 12;111(10):6387-6422. PMC3191729, F11

Caption: Schematic representation of the locations in and outside of the cell where sphingolipids are metabolized and trafficked. The black dashed lines show the traditional biosynthetic pathway beginning with biosynthesis of the lipid backbone in the ER and subsequent trafficking through the Golgi for further metabolism, leading ultimately to movement to the plasma membrane and other parts of the cell via vesicles and transport proteins (e.g., GLTP) or across the membrane via pumps (ABC, etc.). The green arrows reflect inward movement of sphingolipids destined to lysosomes or to the ER via retrograde motion. The red lines represent additional trafficking of sphingolipids; for examples, for autophagosome formation, formation of multivesicular endosomes and multivesicular bodies, and fusion with the plasma membrane as shown.
